ZNF433: innate immunity interactions
Curated in InnateDB. Organism: Homo sapiens.

ZNF433 physically interacts with ALOX5 (physical interaction; ALOX5 dna). electrophoretic mobility shift assay, epithelial cell, prostate cancer cell line, PMID 17018618